Regulon: Desal_0494 regulon
Species: Desulfovibrio salexigens DSM 2638
Database: RegPrecise 3
Regulator family: CRP
Regulator locus tag: Desal_0494
Regulog: Desal_0494 - Desulfovibrionales
Regulator type: Transcription factor
Size: 3 genes in 2 operons
Method: comparative genomics reconstruction; positions are relative to the first gene's start codon

Regulated operons:
- Desal_0492-Desal_0491. Site: CACTGCTTGCGGGCAGTG at 28 (score 6.2). Genes: Desal_0492: membrane protein, putative; Desal_0491: acetyltransferase.
- Desal_0494. Site: CACTGCAAGCTCGCAGTC at -129 (score 6.3). Genes: Desal_0494: transcriptional regulator, Crp/Fnr family.
